SLC37A1, solute carrier family 37 (glycerol-3-phosphate transporter), member 1 (Macaca mulatta)

Lipid-related gene in the LIPID MAPS Proteome Database (LMP014857). Gene ID 714337.

Alternate names: solute carrier family 37 (glycerol-3-phosphate transporter), member 1;
Map Location: chromosome:3